Ortholog: antitoxin YobK
KEGG ortholog K21488
Symbol: yobK

## Genes in model organisms
* Bacillus subtilis subsp. subtilis 168: yobK
